Pathway: 7-cyano-7-deazaguanine biosynthesis
Organism: Ruegeria sp. (strain TM1040) (Silicibacter sp.)

Class: Purine metabolism

Member: 7-cyano-7-deazaguanine synthase, gene queC (TM1040_2047), UniProt Q1GEY7, EC 6.3.4.20
  7-carboxy-7-carbaguanine + NH4(+) + 2 ATP => 7-cyano-7-carbaguanine + 2 AMP + 2 diphosphate + 2 H(+) [RHEA:27982]
  7-carboxy-7-carbaguanine + ATP + H(+) => 7-carboxyadenylyl-7-carbaguanine + diphosphate [RHEA:85175]
  7-carboxyadenylyl-7-carbaguanine + NH4(+) => 7-amido-7-carbaguanine + AMP + 2 H(+) [RHEA:85179]
  7-amido-7-carbaguanine + ATP => 7-iminomethyladenylyl-7-carbaguanine + diphosphate [RHEA:85183]
  7-iminomethyladenylyl-7-carbaguanine => 7-cyano-7-carbaguanine + AMP + H(+) [RHEA:85187]
  Cofactors: Zn(2+)
  Evidence for the pathway: by sequence model
